Organism: Anoxybacillus flavithermus (strain DSM 21510 / WK1)

Sub-pathway: riboflavin from 2-hydroxy-3-oxobutyl phosphate and 5-amino-6-(D-ribitylamino)uracil
Step 1 of 2: 6,7-dimethyl-8-ribityllumazine synthase, gene ribH (Aflv_1018), UniProt B7GKI1, EC 2.5.1.78
  (2S)-2-hydroxy-3-oxobutyl phosphate + 5-amino-6-(D-ribitylamino)uracil = 6,7-dimethyl-8-(1-D-ribityl)lumazine + phosphate + 2 H2O + H(+) [RHEA:26152]
  Function: Catalyzes the formation of 6,7-dimethyl-8-ribityllumazine by condensation of 5-amino-6-(D-ribitylamino)uracil with 3,4-dihydroxy-2-butanone 4-phosphate. This is the penultimate step in the biosynthesis of riboflavin.
  Evidence for the pathway: by sequence model

Pathway: riboflavin biosynthesis (cofactor biosynthesis) in Anoxybacillus flavithermus (strain DSM 21510 / WK1).
